Pathway: dUMP biosynthesis
Organism: Methanococcus aeolicus (strain ATCC BAA-1280 / DSM 17508 / OCM 812 / Nankai-3)

Class: Pyrimidine metabolism

Sub-pathway: dUMP from dCTP
Step 1 of 1: dCTP deaminase, dUMP-forming, gene dcd (Maeo_1411), UniProt A6UWW5, EC 3.5.4.30
  dCTP + 2 H2O = dUMP + NH4(+) + diphosphate [RHEA:19205]
  Evidence for the pathway: by sequence model
